Relations of Homo sapiens IGHV5-51 in Comparative Toxicogenomics Database, through Pathway Commons

IGHV5-51 is affected by 2,2',4,4'-Tetrabromodiphenyl ether [PMID 31675489]; 3,3',5,5'-tetrabromobisphenol A [PMID 31675489]; bisphenol A [PMID 31675489]; decabromodiphenyl ether [PMID 31675489].